Automatic matches of the figure's words to Homo sapiens gene names (unchecked): NRAS, PRKCZ, HRAS, PRKCG, TP53, KRAS, PRKCE, PRKCD, PRKCH, PRKCI, PRKCQ, PRKD3, PRKCA, PRKCB, CHMP2A

Caption: A model of possible implication of MMPIs in the treatment of ovarian cancer. Hypothesized phases in the induction of apoptosis in response to common chemotherapeutic agents in ovarian cancer. In phase I, cytotoxic agents impart damage to a critical component of the cell such as DNA or microtubules. In phase II, the cell recognizes the damage through signaling mechanisms. In phase III, the cell assesses the extent of damage and decides the appropriate response. In most cancer cells, the preferred response is the induction of apoptosis, whereas the response can also involve growth arrest to allow for repair or senescence or terminal cell differentiation. Cancer cells may acquire resistance to apoptosis at several points in this pathway. MMPs appear to induce the irreversible phase of apoptosis. Highly selective MMPIs may have a complementary role in the treatment of ovarian cancer and in particular in patients whose tumor overexpress MMP-9.
Paper: Pre-Treatment of Platinum Resistant Ovarian Cancer Cells with an MMP-9/MMP-2 Inhibitor Prior to Cisplatin Enhances Cytotoxicity as Determined by High Content Screening. Alexandros Laios, et al. Int J Mol Sci. 2013 Jan;14(1):2085-2103. PMC3565367, F7
Pathway figure: Possible implication of MMPIs in the treatment of ovarian cancer
